EC 3.6.3.B6: aminophospholipid translocase (BRENDA)
Class: Hydrolases > Acting on acid anhydrides > Acting on acid anhydrides to catalyse transmembrane movement of substances
Synonyms: aminophospholipid flippase, ATP10A, ATP10B, ATP10D, ATP11A, ATP11B, ATP11C, ATP9A, ATP9B, P4 ATPase ALA1, TAT-1, transbilayer amphipath transporter-1